MNXR157988: reaction in the MetaNetX namespace

Reaction: (R)-2-hydroxyisocaproate (MNXM1093083) + NAD(+) (MNXM8) = NADH (MNXM10) + 4-methyl-2-oxopentanoate (MNXM404)
Not balanced or not checked.
Compounds:
- (R)-2-hydroxyisocaproate (MNXM1093083; biggM:h2isocap)
- NAD(+) (MNXM8; chebi:57540), C21H26N7O14P2, charge -1, SMILES NC(=O)C1=CC=C[N+]([C@@H]2O[C@H](COP(=O)([O-])OP(=O)([O-])OC[C@H]3O[C@@H](N4C=NC5=C4N=CN=C5N)[C@H](O)[C@@H]3O)[C@@H](O)[C@H]2O)=C1
- NADH (MNXM10; chebi:57945), C21H27N7O14P2, charge -2, SMILES NC(=O)C1=CN([C@@H]2O[C@H](COP(=O)([O-])OP(=O)([O-])OC[C@H]3O[C@@H](N4C=NC5=C4N=CN=C5N)[C@H](O)[C@@H]3O)[C@@H](O)[C@H]2O)C=CC1
- 4-methyl-2-oxopentanoate (MNXM404; chebi:17865), C6H9O3, charge -1, SMILES CC(C)CC(=O)C(=O)[O-]

The same reaction in each source database:
- BiGG H2CPD: Nicotinamide adenine dinucleotide + (R)-2-hydroxyisocaproate = 4-Methyl-2-oxopentanoate + 2 H+ + Nicotinamide adenine dinucleotide - reduced
